iLF82_1304: Membrane Lipid Metabolism
Organism: Escherichia coli LF82
52 reactions and 15 genes.

reaction | equation | compartment | EC | gene rule | PMID
ACOAD1f: Acyl-CoA dehydrogenase (butanoyl-CoA) | Butanoyl-CoA + FAD <=> Crotonoyl-CoA + FADH2 | cytosol | 1.3.99.3, 1.3.8.1, 1.3.99.-, 1.3.3.6, 1.3.8.7 | fadE | -
ECOAH1: 3-hydroxyacyl-CoA dehydratase (3-hydroxybutanoyl-CoA) | (S)-3-Hydroxybutanoyl-CoA <=> Crotonoyl-CoA + H2O | cytosol | 4.2.1.150, 4.2.1.17, 4.2.1.55 | fadB or fadJ | -
ACOAD2f: Acyl-CoA dehydrogenase (hexanoyl-CoA) | FAD + Hexanoyl-CoA (n-C6:0CoA) <=> FADH2 + Trans-Hex-2-enoyl-CoA | cytosol | 1.3.99.3 | fadE | -
ECOAH2: 3-hydroxyacyl-CoA dehydratase (3-hydroxyhexanoyl-CoA) | (S)-3-Hydroxyhexanoyl-CoA <=> H2O + Trans-Hex-2-enoyl-CoA | cytosol | 4.2.1.17, 4.2.1.74 | fadB or fadJ | -
ACOAD3f: Acyl-CoA dehydrogenase (octanoyl-CoA) | FAD + Octanoyl-CoA (n-C8:0CoA) <=> FADH2 + Trans-Oct-2-enoyl-CoA | cytosol | 1.3.99.3, 1.3.99.-, 1.3.3.6, 1.3.8.8, 1.3.8.7 | fadE | -
ECOAH3: 3-hydroxyacyl-CoA dehydratase (3-hydroxyoctanoyl-CoA) | (S)-3-Hydroxyoctanoyl-CoA <=> H2O + Trans-Oct-2-enoyl-CoA | cytosol | 4.2.1.17, 4.2.1.74 | fadB or fadJ | -
ACOAD4f: Acyl-CoA dehydrogenase (decanoyl-CoA) | Decanoyl-CoA (n-C10:0CoA) + FAD <=> Trans-Dec-2-enoyl-CoA + FADH2 | cytosol | 1.3.99.3 | fadE | -
ECOAH4: 3-hydroxyacyl-CoA dehydratase (3-hydroxydecanoyl-CoA) | (S)-3-Hydroxydecanoyl-CoA <=> Trans-Dec-2-enoyl-CoA + H2O | cytosol | 4.2.1.17, 4.2.1.74 | fadB or fadJ | -
ACOAD5f: Acyl-CoA dehydrogenase (dodecanoyl-CoA) | Dodecanoyl-CoA (n-C12:0CoA) + FAD <=> Trans-Dodec-2-enoyl-CoA + FADH2 | cytosol | 1.3.99.3, 1.3.99.-, 1.3.3.6, 1.3.8.8, 1.3.8.7 | fadE | -
ECOAH5: 3-hydroxyacyl-CoA dehydratase (3-hydroxydodecanoyl-CoA) | (S)-3-Hydroxydodecanoyl-CoA <=> Trans-Dodec-2-enoyl-CoA + H2O | cytosol | 4.2.1.17, 4.2.1.74 | fadB or fadJ | -
ACOAD6f: Acyl-CoA dehydrogenase (tetradecanoyl-CoA) | FAD + Tetradecanoyl-CoA (n-C14:0CoA) <=> FADH2 + Trans-Tetradec-2-enoyl-CoA | cytosol | 1.3.99.3, 1.3.8.9, 1.3.99.-, 1.3.3.6, 1.3.8.8, 1.3.8.7 | fadE | -
CTECOAI6_copy1: 3-cis-2-trans-enoyl-CoA isomerase | Tetradecenoyl-CoA (n-C14:1CoA) <=> Trans-Tetradec-2-enoyl-CoA | cytosol | 5.3.3.8 | fadB | -
ECOAH6: 3-hydroxyacyl-CoA dehydratase (3-hydroxytetradecanoyl-CoA) | (S)-3-Hydroxytetradecanoyl-CoA <=> H2O + Trans-Tetradec-2-enoyl-CoA | cytosol | 4.2.1.17, 4.2.1.74 | fadB or fadJ | -
ACOAD8f: Acyl-CoA dehydrogenase (octadecanoyl-CoA) | FAD + Stearoyl-CoA (n-C18:0CoA) <=> FADH2 + Trans-Octadec-2-enoyl-CoA | cytosol | - | fadE | -
CTECOAI8_copy1: 3-cis-2-trans-enoyl-CoA isomerase | Octadecenoyl-CoA (n-C18:1CoA) <=> Trans-Octadec-2-enoyl-CoA | cytosol | 5.3.3.8 | fadB | -
ECOAH8: 3-hydroxyacyl-CoA dehydratase (3-hydroxyoctadecanoyl-CoA) | (S)-3-Hydroxyoctadecanoyl-CoA <=> H2O + Trans-Octadec-2-enoyl-CoA | cytosol | 4.2.1.134, 4.2.1.17 | fadB or fadJ | -
CTECOAI7_copy1: 3-cis-2-trans-enoyl-CoA isomerase | Hexadecenoyl-CoA (n-C16:1CoA) <=> Trans-Hexadec-2-enoyl-CoA | cytosol | 5.3.3.8 | fadB | -
ACOAD7f: Acyl-CoA dehydrogenase (hexadecanoyl-CoA) | FAD + Palmitoyl-CoA (n-C16:0CoA) <=> FADH2 + Trans-Hexadec-2-enoyl-CoA | cytosol | 1.3.99.3, 1.3.8.9, 1.3.99.-, 1.3.3.6, 1.3.8.8, 1.3.8.7 | fadE | -
ECOAH7: 3-hydroxyacyl-CoA dehydratase (3-hydroxyhexadecanoyl-CoA) | (S)-3-Hydroxyhexadecanoyl-CoA <=> H2O + Trans-Hexadec-2-enoyl-CoA | cytosol | 4.2.1.17, 4.2.1.74 | fadB or fadJ | -
CTECOAI8_copy2: 3-cis-2-trans-enoyl-CoA isomerase | Octadecenoyl-CoA (n-C18:1CoA) => Trans-Octadec-2-enoyl-CoA | cytosol | 5.3.3.8 | fadB | -
CTECOAI7_copy2: 3-cis-2-trans-enoyl-CoA isomerase | Hexadecenoyl-CoA (n-C16:1CoA) => Trans-Hexadec-2-enoyl-CoA | cytosol | 5.3.3.8 | fadB | -
CTECOAI6_copy2: 3-cis-2-trans-enoyl-CoA isomerase | Tetradecenoyl-CoA (n-C14:1CoA) => Trans-Tetradec-2-enoyl-CoA | cytosol | 5.3.3.8 | fadB | -
ACACT1r: Acetyl-CoA C-acetyltransferase | 2 Acetyl-CoA <=> Acetoacetyl-CoA + CoA | cytosol | 2.3.1.9 | atoB or fadI or fadA | -
HACD1: 3-hydroxyacyl-CoA dehydrogenase (acetoacetyl-CoA) | Acetoacetyl-CoA + H+ + NADH <=> (S)-3-Hydroxybutanoyl-CoA + NAD+ | cytosol | 1.1.1.35 | fadB or fadJ | -
HACD1i: 3-hydroxyacyl-CoA dehydrogenase (acetoacetyl-CoA) | (S)-3-Hydroxybutanoyl-CoA + NAD+ => Acetoacetyl-CoA + H+ + NADH | cytosol | 1.1.1.35 | fadB or fadJ | -
ACACT2r: Acetyl-CoA C-acyltransferase (butanoyl-CoA) (r) | Acetyl-CoA + Butanoyl-CoA <=> 3-Oxohexanoyl-CoA + CoA | cytosol | 2.3.1.9, 2.3.1.16 | fadI or fadA | -
HACD2: 3-hydroxyacyl-CoA dehydrogenase (3-oxohexanoyl-CoA) | 3-Oxohexanoyl-CoA + H+ + NADH <=> (S)-3-Hydroxyhexanoyl-CoA + NAD+ | cytosol | 1.1.1.35, 1.1.1.211 | fadB or fadJ | -
HACD2i: 3-hydroxyacyl-CoA dehydrogenase (3-oxohexanoyl-CoA) | (S)-3-Hydroxyhexanoyl-CoA + NAD+ => 3-Oxohexanoyl-CoA + H+ + NADH | cytosol | 1.1.1.35, 1.1.1.211 | fadB or fadJ | -
ACACT3r: Acetyl-CoA C-acyltransferase (hexanoyl-CoA) (r) | Acetyl-CoA + Hexanoyl-CoA (n-C6:0CoA) <=> 3-Oxooctanoyl-CoA + CoA | cytosol | 2.3.1.9 | fadI or fadA | -
HACD3: 3-hydroxyacyl-CoA dehydrogenase (3-oxooctanoyl-CoA) | 3-Oxooctanoyl-CoA + H+ + NADH <=> (S)-3-Hydroxyoctanoyl-CoA + NAD+ | cytosol | 1.1.1.35, 1.1.1.211 | fadB or fadJ | -
HACD3i: 3-hydroxyacyl-CoA dehydrogenase (3-oxooctanoyl-CoA) | (S)-3-Hydroxyoctanoyl-CoA + NAD+ => 3-Oxooctanoyl-CoA + H+ + NADH | cytosol | 1.1.1.35, 1.1.1.211 | fadJ or fadB | -
ACACT4r: Acetyl-CoA C-acyltransferase (octanoyl-CoA) (r) | Acetyl-CoA + Octanoyl-CoA (n-C8:0CoA) <=> 3-Oxodecanoyl-CoA + CoA | cytosol | 2.3.1.9, 2.3.1.16 | fadI or fadA | -
HACD4: 3-hydroxyacyl-CoA dehydrogenase (3-oxodecanoyl-CoA) | 3-Oxodecanoyl-CoA + H+ + NADH <=> (S)-3-Hydroxydecanoyl-CoA + NAD+ | cytosol | 1.1.1.35, 1.1.1.211 | fadB or fadJ | -
HACD4i: 3-hydroxyacyl-CoA dehydrogenase (3-oxodecanoyl-CoA) | (S)-3-Hydroxydecanoyl-CoA + NAD+ => 3-Oxodecanoyl-CoA + H+ + NADH | cytosol | 1.1.1.35, 1.1.1.211 | fadB or fadJ | -
ACACT5r: Acetyl-CoA C-acyltransferase (decanoyl-CoA) (r) | Acetyl-CoA + Decanoyl-CoA (n-C10:0CoA) <=> 3-Oxododecanoyl-CoA + CoA | cytosol | 2.3.1.9 | fadI or fadA | -
HACD5: 3-hydroxyacyl-CoA dehydrogenase (3-oxododecanoyl-CoA) | 3-Oxododecanoyl-CoA + H+ + NADH <=> (S)-3-Hydroxydodecanoyl-CoA + NAD+ | cytosol | 1.1.1.35, 1.1.1.211 | fadB or fadJ | -
HACD5i: 3-hydroxyacyl-CoA dehydrogenase (3-oxododecanoyl-CoA) | (S)-3-Hydroxydodecanoyl-CoA + NAD+ => 3-Oxododecanoyl-CoA + H+ + NADH | cytosol | 1.1.1.35, 1.1.1.211 | fadB or fadJ | -
ACACT6r: Acetyl-CoA C-acyltransferase (dodecanoyl-CoA) (r) | Acetyl-CoA + Dodecanoyl-CoA (n-C12:0CoA) <=> 3-Oxotetradecanoyl-CoA + CoA | cytosol | 2.3.1.9, 2.3.1.16 | fadI or fadA | -
HACD6: 3-hydroxyacyl-CoA dehydrogenase (3-oxotetradecanoyl-CoA) | 3-Oxotetradecanoyl-CoA + H+ + NADH <=> (S)-3-Hydroxytetradecanoyl-CoA + NAD+ | cytosol | 1.1.1.35, 1.1.1.211 | fadB or fadJ | -
HACD6i: 3-hydroxyacyl-CoA dehydrogenase (3-oxotetradecanoyl-CoA) | (S)-3-Hydroxytetradecanoyl-CoA + NAD+ => 3-Oxotetradecanoyl-CoA + H+ + NADH | cytosol | 1.1.1.35, 1.1.1.211 | fadB or fadJ | -
ACACT7r: Acetyl-CoA C-acyltransferase (tetradecanoyl-CoA) (r) | Acetyl-CoA + Tetradecanoyl-CoA (n-C14:0CoA) <=> 3-Oxohexadecanoyl-CoA + CoA | cytosol | 2.3.1.9, 2.3.1.16, 2.3.1.155 | fadI or fadA | -
HACD7: 3-hydroxyacyl-CoA dehydrogenase (3-oxohexadecanoyl-CoA) | 3-Oxohexadecanoyl-CoA + H+ + NADH <=> (S)-3-Hydroxyhexadecanoyl-CoA + NAD+ | cytosol | 1.1.1.35, 1.1.1.211 | fadB or fadJ | -
HACD7i: 3-hydroxyacyl-CoA dehydrogenase (3-oxohexadecanoyl-CoA) | (S)-3-Hydroxyhexadecanoyl-CoA + NAD+ => 3-Oxohexadecanoyl-CoA + H+ + NADH | cytosol | 1.1.1.35, 1.1.1.211 | fadB or fadJ | -
ACACT8r: Acetyl-CoA acyltransferase (hexadecanoyl-CoA), (r) | 3-Oxooctadecanoyl-CoA + CoA <=> Acetyl-CoA + Palmitoyl-CoA (n-C16:0CoA) | cytosol | - | fadI or fadA | -
ACCOAC: Acetyl-CoA carboxylase | Acetyl-CoA + ATP + Bicarbonate => ADP + H+ + Malonyl CoA + Phosphate | cytosol | 6.4.1.2 | accA and accD and accB and accC | -
MCOATA: Malonyl-CoA-ACP transacylase | Acyl carrier protein + Malonyl CoA <=> CoA + Malonyl-[acyl-carrier protein] | cytosol | 2.3.1.85, 2.3.1.86, 2.3.1.0, 2.3.1.39, 2.3.1.- | acpP and fabD | -
KAS14: Beta-ketoacyl-ACP synthase | Acetyl-ACP + H+ + Malonyl-[acyl-carrier protein] => Acyl carrier protein + Acetoacetyl-ACP + CO2 | cytosol | 2.3.1.180, 2.3.1.85, 2.3.1.86, 2.3.1.179, 2.3.1.-, 2.3.1.41 | fabB or fabF | -
ACOATA: Acetyl-CoA ACP transacylase | Acyl carrier protein + Acetyl-CoA <=> Acetyl-ACP + CoA | cytosol | 2.3.1.180, 2.3.1.85, 2.3.1.86, 2.3.1.179, 2.3.1.-, 2.3.1.38, 2.3.1.41 | acpP and fabH | -
KAS15: Beta-ketoacyl-ACP synthase (2) | Acetyl-CoA + H+ + Malonyl-[acyl-carrier protein] => Acetoacetyl-ACP + CO2 + CoA | cytosol | 2.3.1.180 | fabH | -
MACPD: Malonyl-ACP decarboxylase | H+ + Malonyl-[acyl-carrier protein] => Acetyl-ACP + CO2 | cytosol | 4.1.1.87 | fabB | -
HACD8: 3-hydroxyacyl-CoA dehydrogenase (3-oxooctadecanoyl-CoA), peroxisomal | 3-Oxooctadecanoyl-CoA + H+ + NADH <=> (S)-3-Hydroxyoctadecanoyl-CoA + NAD+ | cytosol | 1.1.1.35 | fadB or fadJ | -
HACD8i: 3-hydroxyacyl-CoA dehydrogenase (3-oxooctadecanoyl-CoA) | (S)-3-Hydroxyoctadecanoyl-CoA + NAD+ => 3-Oxooctadecanoyl-CoA + H+ + NADH | cytosol | 1.1.1.35 | fadB or fadJ | -